Organism: Shewanella baltica (strain OS195)

Member: Thiazole synthase, gene thiG (Sbal195_2435), UniProt A9L3J3, EC 2.8.1.10
  [ThiS sulfur-carrier protein]-C-terminal-Gly-aminoethanethioate + 2-iminoacetate + 1-deoxy-D-xylulose 5-phosphate = [ThiS sulfur-carrier protein]-C-terminal Gly-Gly + 2-[(2R,5Z)-2-carboxy-4-methylthiazol-5(2H)-ylidene]ethyl phosphate + 2 H2O + H(+) [RHEA:26297]
  Location: Cytoplasm
  Evidence for the pathway: by sequence model
Member: tRNA sulfurtransferase, gene thiI (Sbal195_1387), UniProt A9KTM0, EC 2.8.1.4
  [ThiI sulfur-carrier protein]-S-sulfanyl-L-cysteine + a uridine in tRNA + 2 reduced [2Fe-2S]-[ferredoxin] + ATP + H(+) = [ThiI sulfur-carrier protein]-L-cysteine + a 4-thiouridine in tRNA + 2 oxidized [2Fe-2S]-[ferredoxin] + AMP + diphosphate [RHEA:24176]
  [ThiS sulfur-carrier protein]-C-terminal Gly-Gly-AMP + S-sulfanyl-L-cysteinyl-[cysteine desulfurase] + AH2 = [ThiS sulfur-carrier protein]-C-terminal-Gly-aminoethanethioate + L-cysteinyl-[cysteine desulfurase] + A + AMP + 2 H(+) [RHEA:43340]
  Location: Cytoplasm
  Function: Catalyzes the ATP-dependent transfer of a sulfur to tRNA to produce 4-thiouridine in position 8 of tRNAs, which functions as a near-UV photosensor. Also catalyzes the transfer of sulfur to the sulfur carrier protein ThiS, forming ThiS-thiocarboxylate. This is a step in the synthesis of thiazole, in the thiamine biosynthesis pathway. The sulfur is donated as persulfide by IscS.
  Evidence for the pathway: by sequence model

Pathway: thiamine diphosphate biosynthesis (cofactor biosynthesis) in Shewanella baltica (strain OS195).
